MNXR171659: reaction in the MetaNetX namespace

Reaction: a cytidine in RNA (MNXM1091145) + S-adenosyl-L-methionine (MNXM1363767) = a 5-methylcytidine in RNA (MNXM1091166) + S-adenosyl-L-homocysteine (MNXM1102167)
Not balanced or not checked.
Compounds:
- a cytidine in RNA (MNXM1091145; rheaG:15704)
- S-adenosyl-L-methionine (MNXM1363767; chebi:59789), C15H23N6O5S, charge 1, SMILES C[S+](CC[C@H]([NH3+])C(=O)[O-])C[C@H]1O[C@@H](N2C=NC3=C2N=CN=C3N)[C@H](O)[C@@H]1O
- a 5-methylcytidine in RNA (MNXM1091166; rheaG:15825)
- S-adenosyl-L-homocysteine (MNXM1102167; chebi:57856), C14H20N6O5S, charge 0, SMILES NC1=NC=NC2=C1N=CN2[C@@H]1O[C@H](CSCC[C@H]([NH3+])C(=O)[O-])[C@@H](O)[C@H]1O

The same reaction in each source database:
- Rhea 61460: a cytidine in RNA + S-adenosyl-L-methionine = a 5-methylcytidine in RNA + S-adenosyl-L-homocysteine + H(+)
